Pathway figure: Metabolic and non-metabolic nuclear function of PKM2
Paper: Protein kinase function of pyruvate kinase M2 and cancer. Xun Chen, et al. Cancer Cell Int. 2020;20:523. PMC7597019, F1

Caption: Metabolic and non-metabolic nuclear function of PKM2. PKM2 was originally known to serve as a pyruvate kinase in the glycolytic pathway, where it transferred a phosphate group from phosphoenolpyruvate to ADP, producing pyruvate and ATP. In addition to this so-called metabolic function, increasing evidence demonstrates that PKM2 can function as a protein kinase to phosphorylate a variety of protein targets and be involved in multiple physiopathological processes
